# Phosphatidylethanolamine Biosynthesis PE(9D3/9D5) (SMP0030353, PW031235)

Organism: Homo sapiens
Category: Metabolite Pathway / Metabolic

## Steps
1. Ethanolamine + Adenosine triphosphate => Adenosine diphosphate + Hydrogen Ion + O-Phosphoethanolamine; catalysed by Choline kinase alpha (CHKA); EC 2.7.1.82
2. Cytidine triphosphate + O-Phosphoethanolamine => CDP-Ethanolamine + Pyrophosphate; catalysed by Ethanolamine-phosphate cytidylyltransferase (PCYT2); EC 2.7.7.14
3. CDP-Ethanolamine + DG(9D3/9D5/0:0) => Cytidine monophosphate + PE(9D3/9D5); catalysed by Choline/ethanolaminephosphotransferase 1 (CEPT1)
4. L-Serine + PC(9D3/9D5) => PS(9D3/9D5) + Choline; catalysed by Phosphatidylserine synthase 1 (PTDSS1); EC 2.7.8.-
5. PS(9D3/9D5) => PE(9D3/9D5) + Carbon dioxide; catalysed by Phosphatidylserine decarboxylase proenzyme (PISD)

## Linked pathways
Phosphatidylcholine Biosynthesis via PC(9D3/9D5)

## Proteins
Phosphatidylserine synthase 1 (PTDSS1, P48651); Phosphatidylserine decarboxylase proenzyme (PISD, Q9UG56); Ethanolamine-phosphate cytidylyltransferase (PCYT2, Q99447); Choline/ethanolaminephosphotransferase 1 (CEPT1, Q9Y6K0); Choline kinase alpha (CHKA, P35790)

## Metabolites
Adenosine diphosphate; Adenosine triphosphate; CDP-Ethanolamine; Carbon dioxide; Choline; Cytidine monophosphate; Cytidine triphosphate; DG(9D3/9D5/0:0); Ethanolamine; Hydrogen Ion; L-Serine; O-Phosphoethanolamine; PC(9D3/9D5); PE(9D3/9D5); PS(9D3/9D5); Pyrophosphate

## Summary
Phosphatidylethanolamines (PE) are a class of phospholipids that incorporate a phosphoric acid headgroup into a diacylglycerol backbone. They are the second most abundant phospholipid in eukaryotic cell membranes, and contrary to phosphatidylcholine, it is concentrated with phosphatidylserine in the cell membrane's inner leaflet. In Homo sapiens, there exist two phosphatidylethanolamine biosynthesis pathways. In the visualization, all enzymes that are dark green in colour are membrane-localized. The first pathway synthesizes phosphatidylethanolamine from ethanolamine via the Kennedy pathway. First, the cytosol-localized enzyme choline/ethanolamine kinase catalyzes the conversion of choline into phosphocholine. Second, choline-phosphate cytidylyltransferase, localized to the endoplasmic reticulum membrane, catalyzes the conversion of phosphocholine to CDP-choline. Last, choline/ethanolaminephosphotransferase catalyzes phosphatidylcholine biosynthesis from CDP-choline. It requires either magnesium or manganese ions as cofactors. Phosphatidylethanolamine is also synthesized from phosphatidylserine at the mitochondrial inner membrane by phosphatidylserine decarboxylase. Phosphatidylserine, itself, is synthesized using a base-exchange reaction with phosphatidylcholine. This reaction is catalyzed by phosphatidylserine synthase which is located in the endoplasmic reticulum membrane.

## References
PMID 22791820, PMID 10893425, PMID 19915674, PMID 1618328, PMID 16554811, PMID 15489334, PMID 9083101, PMID 14702039